Pathway figure: Innate immune response
Paper: The G protein-coupled receptor FSHR-1 is required for the Caenorhabditis elegans innate immune response. Jennifer R. Powell, et al. Proc Natl Acad Sci U S A. 2009 Feb 24;106(8):2782-2787. PMC2650343, F5
Possible Caenorhabditis elegans genes, matched automatically to the figure's text: fshr-1, F01D5.5, C17H12.8, K08D8.5

Caption: A model for a C. elegans innate immune network. (A and B) This model shows the integration of signaling from 3 known innate immune pathways. (A) Each pathway regulates the induction of a set of effectors in response to P. aeruginosa. The FSHR-1 and p38 MAPK pathways regulate partially overlapping sets of pathogen-response genes. Specific examples of target genes mentioned in this work are listed for each category. (B) These signaling pathways also regulate the basal expression in the absence of pathogen of several genes. Examples mentioned here are listed for each category.
